Or8s16 (MGI:MGI:3030119)
Organism: Mus musculus
Type: Gene Ontology causal activity model

Annotated activities:
- Or8s16 acts causally upstream of or within G protein-coupled receptor signaling pathway [sequence alignment: PMID 14611657]
- Or8s16 acts causally upstream of or within sensory perception of smell [sequence alignment: PMID 14611657]
- Or8s16 has olfactory receptor activity [sequence alignment: PMID 14611657]
Other statements:
- Or8s16 (located in membrane) [sequence alignment: PMID 14611657]